2-(3-benzoyl)-4-hydroxy-1,1-dioxo-2H-1,2-benzothiazine-2-yl-1-phenylethanone
Homo sapiens, Comparative Toxicogenomics Database, MeSH C558395

2-(3-benzoyl)-4-hydroxy-1,1-dioxo-2H-1,2-benzothiazine-2-yl-1-phenylethanone results in decreased activity of protein:
- HSD11B1 (PMID 21315688)
